Hydrogen sulfide biosynthesis in Lactiplantibacillus plantarum (strain ATCC BAA-793 / NCIMB 8826 / WCFS1) (Lactobacillus plantarum)

Class: Sulfur metabolism

Sub-pathway: sulfite from sulfate
Step 1 of 3: Sulfate adenylyltransferase, gene sat (lp_1378), UniProt Q88X61, EC 2.7.7.4
  sulfate + ATP + H(+) = adenosine 5'-phosphosulfate + diphosphate [RHEA:18133]
  Evidence for the pathway: by sequence model
Step 2 of 3: Adenylyl-sulfate kinase, gene cysC (lp_1379), UniProt Q88X60, EC 2.7.1.25
  adenosine 5'-phosphosulfate + ATP = 3'-phosphoadenylyl sulfate + ADP + H(+) [RHEA:24152]
  Function: Catalyzes the synthesis of activated sulfate.
  Evidence for the pathway: by sequence model
